4,5-Dihydroxyphthalate (cpd02070) in ModelSEED biochemistry

formula C8H4O6, charge -2, mass 196.0; SMILES O=C([O-])c1cc(O)c(O)cc1C(=O)[O-]; InChIKey YZBCICVNBHNLTK-UHFFFAOYSA-L

Synonyms: 4,5-Dihydroxyphthalic acid; 4,5-dihydroxybenzene-1,2-dicarboxylate; 4,5-dihydroxyphthalate dianion

KEGG C03233; MetaCyc CPD-636; ChEBI 58051

Formed in:
- NAD + Phthalate-4,5-cis-dihydrodiol <=> NADH + H+ + 4,5-Dihydroxyphthalate (rxn03587, EC 1.3.1.64)
Consumed in:
- H+ + 4,5-Dihydroxyphthalate <=> CO2 + Protocatechuate (rxn01196, EC 4.1.1.55)